Organism: Xylella fastidiosa (strain Temecula1 / ATCC 700964)

Sub-pathway: precorrin-2 from uroporphyrinogen III
Step 1 of 1: Siroheme synthase, gene cysG (PD_1840), UniProt Q87AI5, EC 2.1.1.107, 1.3.1.76, 4.99.1.4
  uroporphyrinogen III + 2 S-adenosyl-L-methionine = precorrin-2 + 2 S-adenosyl-L-homocysteine + H(+) [RHEA:32459]
  precorrin-2 + NAD(+) = sirohydrochlorin + NADH + 2 H(+) [RHEA:15613]
  siroheme + 2 H(+) = sirohydrochlorin + Fe(2+) [RHEA:24360]
  Evidence for the pathway: by sequence model

Sub-pathway: sirohydrochlorin from precorrin-2
Step 1 of 1: Siroheme synthase, gene cysG (PD_1840), UniProt Q87AI5, EC 2.1.1.107, 1.3.1.76, 4.99.1.4
  uroporphyrinogen III + 2 S-adenosyl-L-methionine = precorrin-2 + 2 S-adenosyl-L-homocysteine + H(+) [RHEA:32459]
  precorrin-2 + NAD(+) = sirohydrochlorin + NADH + 2 H(+) [RHEA:15613]
  siroheme + 2 H(+) = sirohydrochlorin + Fe(2+) [RHEA:24360]
  Function: Multifunctional enzyme that catalyzes the SAM-dependent methylations of uroporphyrinogen III at position C-2 and C-7 to form precorrin-2 via precorrin-1. Then it catalyzes the NAD-dependent ring dehydrogenation of precorrin-2 to yield sirohydrochlorin. Finally, it catalyzes the ferrochelation of sirohydrochlorin to yield siroheme.
  Evidence for the pathway: by sequence model

Sub-pathway: siroheme from sirohydrochlorin
Step 1 of 1: Siroheme synthase, gene cysG (PD_1840), UniProt Q87AI5, EC 2.1.1.107, 1.3.1.76, 4.99.1.4
  uroporphyrinogen III + 2 S-adenosyl-L-methionine = precorrin-2 + 2 S-adenosyl-L-homocysteine + H(+) [RHEA:32459]
  precorrin-2 + NAD(+) = sirohydrochlorin + NADH + 2 H(+) [RHEA:15613]
  siroheme + 2 H(+) = sirohydrochlorin + Fe(2+) [RHEA:24360]
  Evidence for the pathway: by sequence model

Pathway: siroheme biosynthesis (porphyrin-containing compound metabolism) in Xylella fastidiosa (strain Temecula1 / ATCC 700964).
